Relations of Homo sapiens KRT19P2 in Comparative Toxicogenomics Database, through Pathway Commons

KRT19P2 is affected by aldehyde [PMID 25014914]; beta-naphthoflavone [PMID 32151702]; bisphenol A [PMID 31715268]; folic acid [PMID 21867686]; pentanal [PMID 26079696]; propanal [PMID 26079696].